Reaction: H(+) (MNXM1) + NADPH (MNXM738702) + Phellandral (MNXM74856) = (1S,2R,4S)-neodihydrocarveol (MNXM4906) + NADP(+) (MNXM5)
Mass and charge balanced.

The same reaction in each source database:
- ModelSEED: NADP + (1S,2R,4S)-Neo-dihydrocarveol = NADPH + H+ + 4-isopropylcyclohexenecarbaldehyde

Names: alcohol dehydrogenase [NAD(P)+]; ALCOHOL-DEHYDROGENASE-NADP+-RXN.c.metaexp.CPD-10034_CPD-12467_NADP_NADPH; alcohol dehydrogenase [NAD(P)]; alcohol:NAD(P)+ oxidoreductase; aldehyde reductase (NADPH/NADH); retinal reductase; alcohol dehydrogenase [NAD(P)(+)]
EC numbers: 1.1.1.71 (alcohol dehydrogenase [NAD(P)(+)])
Source identifiers: ModelSEED rxn35822
MetaNetX MNXR181158
